(7Z)-octadecenoyl-CoA + cholesterol = cholesteryl (7Z)-octadecenoate + CoA
Rhea reaction RHEA:64328

Participants:
- (7Z)-octadecenoyl-CoA [(7Z)-octadecenoyl-CoA(4−)]: CHEBI:152050; formula C39H64N7O17P3S, charge -4; SMILES CCCCCCCCCC/C=C\CCCCCC(=O)SCCNC(=O)CCNC(=O)[C@H](O)C(C)(C)COP(=O)([O-])OP(=O)([O-])OC[C@H]1O[C@@H](n2cnc3c(N)ncnc32)[C@H](O)[C@@H]1OP(=O)([O-])[O-]
- cholesterol: CHEBI:16113; formula C27H46O, charge 0; SMILES CC(C)CCC[C@@H](C)[C@H]1CC[C@H]2[C@@H]3CC=C4C[C@@H](O)CC[C@]4(C)[C@H]3CC[C@]12C
- cholesteryl (7Z)-octadecenoate [CE 18:1(7Z)]: CHEBI:152049; formula C45H78O2, charge 0; SMILES CCCCCCCCCC/C=C\CCCCCC(=O)O[C@H]1CC[C@@]2(C)C(=CCC3C4CCC([C@H](C)CCCC(C)C)[C@@]4(C)CCC32)C1
- CoA [coenzyme A(4−)]: CHEBI:57287; formula C21H32N7O16P3S, charge -4; SMILES CC(C)(COP(=O)([O-])OP(=O)([O-])OC[C@H]1O[C@@H](n2cnc3c(N)ncnc32)[C@H](O)[C@@H]1OP(=O)([O-])[O-])[C@@H](O)C(=O)NCCC(=O)NCCS
Reaction SMILES (left to right): CCCCCCCCCC/C=C\CCCCCC(=O)SCCNC(=O)CCNC(=O)[C@H](O)C(C)(C)COP(=O)([O-])OP(=O)([O-])OC[C@H]1O[C@@H](N2C=NC3=C2N=CN=C3N)[C@H](O)[C@@H]1OP(=O)([O-])[O-].[H][C@@]12C/C=C3/C[C@@H](O)CC[C@]3(C)[C@@]1([H])CC[C@@]1(C)[C@@]2([H])CC[C@]1([H])[C@H](C)CCCC(C)C>>CCCCCCCCCC/C=C\CCCCCC(=O)O[C@H]1CC[C@@]2(C)C(=CCC3C4CCC([C@H](C)CCCC(C)C)[C@@]4(C)CCC32)C1.CC(C)(COP(=O)([O-])OP(=O)([O-])OC[C@H]1O[C@@H](N2C=NC3=C2N=CN=C3N)[C@H](O)[C@@H]1OP(=O)([O-])[O-])[C@@H](O)C(=O)NCCC(=O)NCCS
Status: approved, chemically balanced.
Gene Ontology function: GO:0034736 cholesterol O-acyltransferase activity
Specific form of: an acyl-CoA + cholesterol = a cholesterol ester + CoA (RHEA:17729)

Enzymes curated in Swiss-Prot (6 proteins, 6 organisms):
- Homo sapiens (Human): SOAT1, Sterol O-acyltransferase 1 (P35610; physiological direction left-to-right; experimental; PMID:32433614)
- Chlorocebus aethiops (Green monkey) (Cercopithecus aethiops): SOAT1, Sterol O-acyltransferase 1 (O77760; physiological direction left-to-right; by similarity)
- Cricetulus griseus (Chinese hamster) (Cricetulus barabensis griseus): SOAT1, Sterol O-acyltransferase 1 (Q60457; physiological direction left-to-right; by similarity)
- Macaca fascicularis (Crab-eating macaque) (Cynomolgus monkey): SOAT1, Sterol O-acyltransferase 1 (O77761; physiological direction left-to-right; by similarity)
- Mus musculus (Mouse): Soat1, Sterol O-acyltransferase 1 (Q61263; physiological direction left-to-right; by similarity)
- Rattus norvegicus (Rat): Soat1, Sterol O-acyltransferase 1 (O70536; physiological direction left-to-right; by similarity)

Literature: PMID:32433614
